Pathway figure: Context-dependent effect of PI3K signaling on Treg development, differentiation and maintenance
Paper: Does the PI3K pathway promote or antagonize regulatory T cell development and function?. Dalya R. Soond, et al. Front Immunol. 2012;3:244. PMC3418637, F1
Candidate Homo sapiens genes, from OCR of the figure and alias matching: 108348016, FOXP3, CD28

Caption: Context-dependent effect of PI3K signaling on Treg development, differentiation and maintenance. (A) During thymic development, attenuation of PI3K signaling may be required to enhance the translocation of Foxo proteins to the nucleus where they enhance the expression of Foxp3. (B) The capacity of PI3K signaling to antagonize is illustrated during the in vitro differentiation of Foxp3− CD4+ T cells to Foxp3+ T cells where signal attenuation after 18 h facilitates Foxo nuclear translocation. It is worth noting that earlier inhibition may interfere with TCR-dependent signals that favor Foxp3 expression. (C) Hyperactivation of Akt (e.g. by expression of a membrane targeted Akt transgene) leads to Foxo nuclear exclusion and reduced Foxp3 expression. Whether such extent of Akt activation can be achieved by physiological receptor activation has yet to be determined. (D) Treg numbers in the periphery is controlled by both TCR and IL-2 signals. Inhibition of PI3K is likely to reduce the ability of these receptors to maintain Treg homeostasis, thus explaining the reduced number of Treg in p110δ-deficient mice. (E) Enhanced numbers of Treg are found upon deletion of Pten or Ship in T cells in which PI3K signaling is enhanced, probably reflecting enhanced IL-2-dependent homeostatic expansion.
